Ortholog: 2-methyl-3-hydroxypyridine 5-carboxylic acid dioxygenase
KEGG ortholog K18071
Symbol: mhpco
EC: 1.14.13.242

[Reactions catalysed]
* 3-Hydroxy-2-methylpyridine-5-carboxylate + Oxygen + NADH + H+ <=> 2-(Acetamidomethylene)succinate + NAD+ (R03385)
* 3-Hydroxy-2-methylpyridine-5-carboxylate + Oxygen + NADPH + H+ <=> 2-(Acetamidomethylene)succinate + NADP+ (R03386)

[Pathways]
* Vitamin B6 metabolism (map00750)
* Microbial metabolism in diverse environments (map01120)

[Functional classification]
* Enzymes > 1. Oxidoreductases > 1.14  Acting on paired donors, with incorporation or reduction of molecular oxygen > 1.14.13  With NADH or NADPH as one donor, and incorporation of one atom of oxygen into the other donor > 1.14.13.242  3-hydroxy-2-methylpyridine-5-carboxylate monooxygenase

[Cross-references]
* GO: 0047081

[References]
* Chaiyen P et al. Gene cloning, sequence analysis, and expression of 2-methyl-3-hydroxypyridine-5-carboxylic acid oxygenase. Proc Natl Acad Sci U S A 94:7233-8 (1997) PMID:9207074
